MNXR118640: reaction in the MetaNetX namespace

Reaction: lipid A-core oligosaccharide (E. coli K-12 core type) (MNXM1372373) + H(+) (MNXM1) + a phosphatidylethanolamine (MNXM734020) = lipid A-core oligosaccharide phosphoethanolamine (hep I) (MNXM729123) + a 1,2-diacyl-sn-glycerol (MNXM738562)
Mass and charge balanced.
EC numbers: 2.7.8.M9

The same reaction in each source database:
- MetaCyc RXN-14363: a phosphatidylethanolamine + lipid A-core oligosaccharide (E. coli K-12 core type) + H+ => a 1,2-diacyl-sn-glycerol + lipid A-core oligosaccharide phosphoethanolamine (hep I)
